RIGI
Organism: Homo sapiens
Protein name: Antiviral innate immune response receptor RIG-I

Ligands in cell-cell communication lists:
ADP: listed by MetaLinksDB; metabolite binding; score 962
Adenosine triphosphate: listed by MetaLinksDB; metabolite binding; score 985; metabolite inhibition
Calcium: listed by MetaLinksDB; metabolite binding; score 297
Chloride ion: listed by MetaLinksDB; metabolite binding; score 814
Guanosine diphosphate: listed by MetaLinksDB; metabolite binding; score 800
Guanosine triphosphate: listed by MetaLinksDB; metabolite binding; score 818
Polyethylene glycol: listed by MetaLinksDB; metabolite binding; score 795
Sulfate: listed by MetaLinksDB; metabolite binding; score 800
all-trans-Retinoic acid: listed by MetaLinksDB; metabolite activation; score 906